CREBL2 (cAMP responsive element binding protein like 2)
Homo sapiens, CollecTRI2

Regulator class: DNA-binding transcription factor
Content: signed links from curated resources and from text mining of abstracts (ExTRI2); counts in brackets are statements of an increase or a decrease

Activated targets (6):
- CEBPA (CCAAT enhancer binding protein alpha): ExTRI2, SIGNOR (3 up, 0 down); PMID 21728997
- CREB1 (cAMP responsive element binding protein 1): ExTRI2; PMID 21728997
- PPARG (peroxisome proliferator activated receptor gamma): ExTRI2, SIGNOR (3 up, 0 down); PMID 21728997
- SLC2A1 (solute carrier family 2 member 1): ExTRI2; PMID 21728997
- SLC2A4 (solute carrier family 2 member 4): ExTRI2; PMID 21728997
- TGFB1 (transforming growth factor beta 1): ExTRI2; PMID 36939197
